ADIPOQ-ADIPOR signaling pathway
KEGG network element N01788, Homo sapiens
Type: Reference

Definition
ADIPOQ -> ADIPOR -> APPL1

Steps
(1) ADIPOQ activates ADIPOR (ADIPOR1, ADIPOR2).
(2) ADIPOR activates APPL1.

Genes
  ADIPOQ; adiponectin, C1Q and collagen domain containing (GeneID 9370)
  ADIPOR1; adiponectin receptor 1 (GeneID 51094)
  ADIPOR2; adiponectin receptor 2 (GeneID 79602)
  APPL1; adaptor protein, phosphotyrosine interacting with PH domain and leucine zipper 1 (GeneID 26060)

Network maps
  Hormone/cytokine signaling (nt06325)

Pathways
  Adipocytokine signaling pathway (hsa04920)

References
  Esmaili S et al. The multifaceted and controversial immunometabolic actions of adiponectin. Trends Endocrinol Metab 25:444-51 (2014) doi:10.1016/j.tem.2014.06.001
  Achari AE and Jain SK. Adiponectin, a Therapeutic Target for Obesity, Diabetes, and Endothelial Dysfunction. Int J Mol Sci 18:ijms18061321 (2017) doi:10.3390/ijms18061321
